Reaction: CO2 + NADP(+) + 3,5-dibromobenzene-1,2-diol + 2 H2O = 3 H(+) + O2 + NADPH + bromide + 3-bromo-4,5-dihydroxybenzoate
Mass and charge balanced.
Compounds:
- CO2 (MNXM13; chebi:16526), CO2, charge 0, SMILES O=C=O
- NADP(+) (MNXM5; chebi:58349), C21H25N7O17P3, charge -3, SMILES NC(=O)C1=CC=C[N+]([C@@H]2O[C@H](COP(=O)([O-])OP(=O)([O-])OC[C@H]3O[C@@H](N4C=NC5=C4N=CN=C5N)[C@H](OP(=O)([O-])[O-])[C@@H]3O)[C@@H](O)[C@H]2O)=C1
- 3,5-dibromobenzene-1,2-diol (MNXM746116; chebi:140214), C6H4Br2O2, charge 0, SMILES OC1=C(O)C(Br)=CC(Br)=C1
- H2O (WATER; mnx:WATER), H2O, charge 0, SMILES [H]O[H]
- H(+) (MNXM1; mnx:PROTON), H, charge 1, SMILES [H+]
- O2 (MNXM735438; chebi:15379), O2, charge 0, SMILES O=O
- NADPH (MNXM738702; chebi:57783), C21H26N7O17P3, charge -4, SMILES NC(=O)C1=CN([C@@H]2O[C@H](COP(=O)([O-])OP(=O)([O-])OC[C@H]3O[C@@H](N4C=NC5=C4N=CN=C5N)[C@H](OP(=O)([O-])[O-])[C@@H]3O)[C@@H](O)[C@H]2O)C=CC1
- bromide (MNXM740736; chebi:15858), Br, charge -1, SMILES [Br-]
- 3-bromo-4,5-dihydroxybenzoate (MNXM746115; chebi:140211), C7H4BrO4, charge -1, SMILES O=C([O-])C1=CC(O)=C(O)C(Br)=C1

The same reaction in each source database:
- KEGG: 3-Bromo-4,5-dihydroxybenzoate + NADPH + Bromide + Oxygen + 2 H+ <=> 3,5-Dibromobenzene-1,2-diol + NADP+ + CO2 + 2 H2O
- MetaCyc: 3-bromo-4,5-dihydroxybenzoate + bromide + dioxygen + NADPH + 3 H+ => 3,5-dibromocatechol + CO2 + 2 H2O + NADP+
- Rhea: 3-bromo-4,5-dihydroxybenzoate + bromide + NADPH + O2 + 3 H(+) = 3,5-dibromobenzene-1,2-diol + CO2 + NADP(+) + 2 H2O
- ModelSEED: NADPH + O2 + 3 H+ + HBr + 3-bromo-4,5-dihydroxybenzoate = 2 H2O + NADP + CO2 + 3,5-dibromobenzene-1,2-diol

Names: 4-hydroxybenzoate brominase (decarboxylating)
EC numbers: 1.14.19.55 (4-hydroxybenzoate brominase (decarboxylating))
Source identifiers: KEGG R12020, MetaCyc RXN-19113, Rhea 56376, ModelSEED rxn42702
MetaNetX MNXR170704
